RHEA:15161: 4-hydroxyphenylacetate 1-monooxygenase

Enzyme classification: EC 1.14.13.18, 4-hydroxyphenylacetate 1-monooxygenase
Equation: 4-hydroxyphenylacetate + NADH + O2 + H(+) = homogentisate + NAD(+) + H2O
Participants:
- 4-hydroxyphenylacetate: CHEBI:48999; formula C8H7O3, charge -1; SMILES O=C([O-])Cc1ccc(O)cc1
- NADH [NADH(2−)]: CHEBI:57945; formula C21H27N7O14P2, charge -2; SMILES NC(=O)C1=CN([C@@H]2O[C@H](COP(=O)([O-])OP(=O)([O-])OC[C@H]3O[C@@H](n4cnc5c(N)ncnc54)[C@H](O)[C@@H]3O)[C@@H](O)[C@H]2O)C=CC1
- O2 [dioxygen]: CHEBI:15379; formula O2, charge 0; SMILES O=O
- H(+) [hydron]: CHEBI:15378; formula H, charge 1; SMILES [H+]
- homogentisate: CHEBI:16169; formula C8H7O4, charge -1; SMILES O=C([O-])Cc1cc(O)ccc1O
- NAD(+) [NAD(1−)]: CHEBI:57540; formula C21H26N7O14P2, charge -1; SMILES NC(=O)c1ccc[n+]([C@@H]2O[C@H](COP(=O)([O-])OP(=O)([O-])OC[C@H]3O[C@@H](n4cnc5c(N)ncnc54)[C@H](O)[C@@H]3O)[C@@H](O)[C@H]2O)c1
- H2O [water]: CHEBI:15377; formula H2O, charge 0; SMILES O
Reaction SMILES (left to right): O=C([O-])CC1=CC=C(O)C=C1.NC(=O)C1=CN([C@@H]2O[C@H](COP(=O)([O-])OP(=O)([O-])OC[C@H]3O[C@@H](N4C=NC5=C4N=CN=C5N)[C@H](O)[C@@H]3O)[C@@H](O)[C@H]2O)C=CC1.O=O.[H+]>>O=C([O-])CC1=CC(O)=CC=C1O.NC(=O)C1=CC=C[N+]([C@@H]2O[C@H](COP(=O)([O-])OP(=O)([O-])OC[C@H]3O[C@@H](N4C=NC5=C4N=CN=C5N)[C@H](O)[C@@H]3O)[C@@H](O)[C@H]2O)=C1.[H]O[H]
Status: approved, chemically balanced.
Gene Ontology function: GO:0018665 4-hydroxyphenylacetate 1-monooxygenase activity
Cross-references: MetaCyc 1.14.13.18-RXN; KEGG R02514

Literature: PMID:234937
